Organism: Escherichia coli K-12 MG1655
Source: ECMDB

Proteins
6-phosphogluconate dehydrogenase, decarboxylating (gnd, b2029, P00350); Alkyl hydroperoxide reductase subunit C (ahpC, b0605, P0AE08); Aminoacyl-histidine dipeptidase (pepD, b0237, P15288); Aminopeptidase N (pepN, b0932, P04825); Bifunctional glutathionylspermidine synthetase/amidase (gsp, b2988, P0AES0); Cytosol aminopeptidase (pepA, b4260, P68767); D-serine/D-alanine/glycine transporter (cycA, Z5819, P0AAE1); GSH-dependent disulfide bond oxidoreductase (yfcG, b2302, P77526); Gamma-glutamyltranspeptidase (ggt, b3447, P18956); Glucose-6-phosphate 1-dehydrogenase (zwf, b1852, P0AC53); Glutamate--cysteine ligase (gshA, b2688, P0A6W9); Glutamate/aspartate periplasmic-binding protein (gltI, b0655, P37902); Glutamate/aspartate transport ATP-binding protein gltL (gltL, b0652, P0AAG3); Glutamate/aspartate transport system permease protein gltJ (gltJ, b0654, P0AER3); Glutamate/aspartate transport system permease protein gltK (gltK, b0653, P0AER5); Glutathione S-transferase (gst, b1635, P0A9D2); Glutathione S-transferase YfcF (yfcF, b2301, P77544); Glutathione reductase (gor, b3500, P06715); Glutathione synthetase (gshB, b2947, P04425); Isocitrate dehydrogenase [NADP] (icd, b1136, P08200); Ornithine decarboxylase, constitutive (speC, b2965, P21169); Ornithine decarboxylase, inducible (speF, b0693, P24169); Peptidase B (pepB, b2523, P37095); Proton glutamate symport protein (gltP, b4077, P21345); Putative glutamate--cysteine ligase 2 (ybdK, b0581, P77213); Putative peroxiredoxin bcp (bcp, b2480, P0AE52); Ribonucleoside-diphosphate reductase 1 subunit alpha (nrdA, b2234, P00452); Ribonucleoside-diphosphate reductase 1 subunit beta (nrdB, b2235, P69924); Ribonucleoside-diphosphate reductase 2 subunit alpha (nrdE, b2675, P39452); Ribonucleoside-diphosphate reductase 2 subunit beta (nrdF, b2676, P37146); Sodium/glutamate symport carrier protein (gltS, b3653, P0AER8); Spermidine synthase (speE, b0121, P09158); Thiol peroxidase (tpx, b1324, P0A862); Vitamin B12 transport periplasmic protein BtuE (btuE, b1710, P06610)

Metabolites
(1R)-Glutathionyl-(2R)-hydroxy-1,2-dihydronaphthalene; (1R)-Hydroxy-(2R)-glutathionyl-1,2-dihydronaphthalene; (1R,2S)-Naphthalene 1,2-oxide; (1S)-Hydroxy-(2S)-glutathionyl-1,2-dihydronaphthalene; 2,3-Dihydro-2-S-glutathionyl-3-hydroxy bromobenzene; 5'-Methylthioadenosine; 6-Phosphogluconic acid; 6-Phosphonoglucono-D-lactone; ADP; Acetyl-CoA; Adenosine triphosphate; Aminopropylcadaverine; Ascorbic acid; Bromobenzene-2,3-oxide; Cadaverine; Carbon dioxide; Cysteinylglycine; D-Ribulose 5-phosphate; Ethylenediamine; Glucose 6-phosphate; Glutathione; Glutathione disulfide; Glutathionylspermidine; Glycine; Halide; Hydrogen ion; Hydrogen peroxide; Isocitric acid; L-Cysteine; L-Glutamate; L-Ornithine; NADP; NADPH; Ornithine; Oxalosuccinic acid; Phosphate; Putrescine; S-Adenosylmethioninamine; Sodium; Spermidine; Spermine; Thioredoxin; Water; alpha-Ketoglutarate; gamma-Glutamylcysteine

Reactions of these enzymes among the pathway's metabolites
1. 6-Phosphogluconic acid + NADP <=> D-Ribulose 5-phosphate + Carbon dioxide + NADPH + Hydrogen ion; enzyme: 6-phosphogluconate dehydrogenase, decarboxylating (gnd)
2. gamma-Glutamylcysteine + Glycine + Adenosine triphosphate => Hydrogen ion + Phosphate + Adenosine diphosphate + Glutathione + ADP; enzyme: Glutathione synthetase (gshB)
3. Glutathione + Bromobenzene-2,3-oxide => 2,3-Dihydro-2-S-glutathionyl-3-hydroxy bromobenzene; enzyme: Glutathione S-transferase (gst)
4. Ornithine => Putrescine + Carbon dioxide (PMID 22102590); enzyme: Ornithine decarboxylase, constitutive (speC), Ornithine decarboxylase, inducible (speF)

Pathway: Glutathione metabolism (PW000833, ec00480)